Organism: Homo sapiens
Assembly: Heterotetramer

Components:
RBX1 (E3 ubiquitin-protein ligase RBX1, UniProt P62877), 1 copy
CUL4A (Cullin-4A, UniProt Q13619), 1 copy
DDB1 (DNA damage-binding protein 1, UniProt Q16531), 1 copy
DCAF16 (DDB1- and CUL4-associated factor 16, UniProt Q9NXF7), 1 copy

EC: 2.3.2.27
Evidence: biological system reconstruction evidence based on inference from background scientific knowledge used in manual assertion (ECO:0005547)
References: PMID 34720086, PMID 33636084, PMID 16949367

Complex: CRL4-DCAF16 E3 ubiquitin ligase complex, CUL4A variant
Complex Portal accession: CPX-2413
Also called: (CRL4)DCAF16 complex

E3 ubiquitin ligase which catalyzes the transfer of ubiquitin from an E2 enzyme to a substrate bound to a substrate receptor DCAF16. The complex is active in regulating serine biosynthesis, 1-carbon metabolism, and epigenetics by mono-ubiqitinating PHGDH (O43175). This increases PHGDH activity by facilitating tetramer formation, and thus increases the downstream levels of methyl donor S-adenosylmethionine (CHEBI:15414), thereby upregulating cell adhesion gene expression via SETD1A (O15047)-mediated histone methylation. Also mediates ubiquitination and proteasome-dependent degradation of nuclear proteins such a SPIN4 (Q56A73) which interacts with the trimethylated lysine-3 of histone H3 (H3K4me3).

Properties: The cullin protein (CUL4A/B) acts as an assembly factor that provides a scaffold for assembly of a RING box-domain protein (RBX1), the adaptor protein (DDB1) and a substrate receptor known as a DCAFs (DDB1 and Cullin4-Associated Factor) recruited by DDB1 which in turn recognize specific substrate proteins for ubiquitination. DDB1 uses one of its three beta-propeller domains to anchor to the N-terminal region of CUL4 whilst the other two form an interwoven double-propeller U-shaped fold which provide a binding surface for DCAF proteins.

Gene Ontology: regulation of gene expression, epigenetic (GO:0040029); Cul4A-RING E3 ubiquitin ligase complex (GO:0031464); ubiquitin binding (GO:0043130); ubiquitin protein ligase activity (GO:0061630)